Ortholog: chaperone protein EcpD
KEGG ortholog K15540
Symbol: ecpD

## Functional classification
KEGG Orthology (KO) > Not Included in Pathway or Brite > Unclassified: signaling and cellular processes > Cell motility

## Genes in model organisms
Escherichia coli K-12 MG1655: yadV
Pseudomonas aeruginosa PAO1: cupC2, cupA2, cupB4, cupB2

## Cross-references
COG: COG3121

## References
Raina S et al. Identification and transcriptional analysis of the Escherichia coli htrE operon which is homologous to pap and related pilin operons. J Bacteriol 175:5009-21 (1993) PMID:8102362
